MIR145 (microRNA 145)
Signalling relations curated in SPIKE. Organism: Homo sapiens.

- Upstream: POU5F1 inhibits (-) MIR145 by transcription regulation [Xu 2009, PMID 19409607]
- Upstream: TP53 activates (+) MIR145. p53 directly modulates Drosha-mediated miRNA processing. [Suzuki 2011, PMID 20876186] [Suzuki 2009, PMID 19626115]
- Downstream: MIR145 inhibits (-) CBFB. Luciferase activity assay [Ostenfeld 2010, PMID 19915607]
- Downstream: MIR145 inhibits (-) RTKN. Luciferase activity assay [Wang 2009, PMID 19360360]
- Downstream: MIR145 inhibits (-) CLINT1. Luciferase activity assay [Ostenfeld 2010, PMID 19915607]
- Downstream: MIR145 inhibits (-) KRT7. Western blot [Ichimi 2009, PMID 19378336]
- Downstream: MIR145 inhibits (-) MUC1. Luciferase activity assay [Sachdeva 2010, PMID 19996288]
- Downstream: MIR145 inhibits (-) FSCN1. Luciferase activity assay [Chiyomaru 2010, PMID 20160723]
- Downstream: MIR145 inhibits (-) SOX2 by mrna stability [Xu 2009, PMID 19409607]
- Downstream: MIR145 inhibits (-) POU5F1 by mrna stability [Xu 2009, PMID 19409607]
- Downstream: MIR145 inhibits (-) KLF4 by mrna stability [Xu 2009, PMID 19409607]
- Downstream: MIR145 inhibits (-) YES1 by mrna stability [Gregersen 2010, PMID 20098684]
- Downstream: MIR145 inhibits (-) STAT1 by mrna stability [Gregersen 2010, PMID 20098684]
- Downstream: MIR145 inhibits (-) MYC. Immunostaining [Sachdeva 2009, PMID 19202062]
- Downstream: MIR145 inhibits (-) IGF1R. Western blot [La Rocca 2009, PMID 19502786]
- Downstream: MIR145 inhibits (-) PPP3CA. Luciferase activity assay [Ostenfeld 2010, PMID 19915607]
- Downstream: MIR145 inhibits (-) DFFA by translational regulation [Zhang 2010, PMID 20687965]
- Downstream: MIR145 inhibits (-) IRS1 [Shi 2007, PMID 17827156]